SynGO synapse annotation of Slc32a1
GO-CAM causal activity model. Organism: Rattus norvegicus.
Rationale: Purified synaptic vesicles from a crude hippocampal LS1 fraction were analyzed using immunogold electron microscopy and western blotting to identify the localization of VGAT. For figure 4a, synaptic vesicles were double stained for VGLUT2 and VGAT (arrow heads; large gold particles). The image clearly shows VGAT-labelled SVs. No KO control, secondary antibody alone did not produce a signal. in Figure 4b the LS1 fraction was analyzed using western blotting. A clear signal for VGAT was observed in the total crude vesicular fraction, indicating that a subset of SVs in the fraction is expressing VGAT. In a sub-fraction of these SVs that was enriched for VGLUT2 expression using immunoisolation, no signal for VGAT was seen, which could be used as an indication for the specificity of the anti-VGAT antibody. 6/6/2017 Pim VGAT has TM domains --> integral component of..... Experimental description: Wistar rats, kept at the animal facilities at the Institute of Basic Medical Sciences, University of Oslo (Norway) or at VU University Medical Center (Amsterdam, The Netherlands), were handled according to the European regulations and under veterinary agreement and supervision.

Annotated activities:
1. activity of Slc32a1 [cell fractionation, electron microscopy, immunodetection assay, qualitative western immunoblotting: PMID 18502731]
   occurs in: synaptic vesicle membrane (part of hippocampal formation) [PMID 18502731]

Gene products: Slc32a1